MRPS15: pathway-derived functional interactions
Reactome functional interaction network. Organism: Homo sapiens.

MRPS15 acts on [catalysis, same complex, shared input] GADD45GIP1, MRPL1, MRPL10, MRPL11, MRPL12, MRPL13, MRPL14, MRPL15, MRPL16, MRPL17, MRPL18, MRPL19, MRPL2, MRPL20, MRPL21, MRPL22, MRPL23, MRPL24, MRPL27, MRPL28, MRPL3, MRPL30, MRPL32, MRPL33, MRPL34, MRPL35, MRPL36, MRPL37, MRPL38, MRPL39, MRPL4, MRPL40, MRPL41, MRPL42, MRPL43, MRPL44, MRPL45, MRPL46, MRPL47, MRPL48, MRPL49, MRPL50, MRPL51, MRPL52, MRPL53, MRPL54, MRPL55, MRPL57, MRPL58, MRPL9, OXA1L.
MRPS15 is functionally linked, without direction, to [same complex, shared input] GFM1, GFM2, MRRF, MTIF2, MTIF3, MTRF1L, TUFM.
MRPS15 is functionally linked, without direction, to [same complex] AURKAIP1, CHCHD1, DAP3, ERAL1, KGD4, MRPS10, MRPS11, MRPS12, MRPS14, MRPS16, MRPS17, MRPS18A, MRPS18B, MRPS18C, MRPS2, MRPS21, MRPS22, MRPS23, MRPS24, MRPS25, MRPS26, MRPS27, MRPS28, MRPS30, MRPS31, MRPS33, MRPS34, MRPS35, MRPS5, MRPS6, MRPS7, MRPS9, PTCD3.